nanR regulon
Escherichia coli K-12 MG1655, CoryneRegNet 7

Regulator gene: b3226, DNA-binding transcriptional dual regulator NanR

Activated targets (1):
- fimB (b4312), Type 1 fimbriae regulatory protein FimB: site TGCACC and TATACC, experimental (RegulonDB)

Repressed targets (10):
Operon starting at b4279
  - yjhC (b4280), 2,7-anhydro-N-acetylneuraminate hydratase: experimental (RegulonDB)
  - yjhB (b4279), 2,7-anhydro-N-acetylneuraminate transporter NanX: site GGTATA, experimental (RegulonDB)
Operon starting at b3225
  - nanA (b3225), N-acetylneuraminate lyase: site TATACC, experimental (RegulonDB)
  - yhcH (b3221), N-acetylneuraminate anomerase: experimental (RegulonDB)
  - nanE (b3223), putative N-acetylmannosamine-6-phosphate 2-epimerase: experimental (RegulonDB)
  - nanT (b3224), N-acetylneuraminate:H(+) symporter: experimental (RegulonDB)
  - nanK (b3222), N-acetylmannosamine kinase: experimental (RegulonDB)
Operon starting at b4311
  - nanS (b4309), N-acetyl-9-O-acetylneuraminate esterase: experimental (RegulonDB)
  - nanM (b4310), N-acetylneuraminate mutarotase: experimental (RegulonDB)
  - nanC (b4311), N-acetylneuraminate outer membrane channel: site GGTGCA and GGTATA, experimental (RegulonDB)
